CBX1: innate immunity interactions
Curated in InnateDB. Organism: Homo sapiens.

RNF2 interacts with CBX1 (physical association). anti bait coimmunoprecipitation, epithelial cell, prostate gland, PMID 24457600; affinity chromatography technology, PMID 24457600